ZraSR Two-Component Signal Transduction System

Organism: Escherichia coli K-12 MG1655
Source: EcoCyc 27.1

Steps:
1. sensor histidine kinase ZraS [membrane] + ATP [in] => ZraS-N-phospho-L-histidine [membrane] + ADP [in] (EC 2.7.13.3; HYDH-RXN; location: inner membrane (sensu Gram-negative Bacteria))
   no enzyme is linked to this step in the database
2. DNA-binding transcriptional activator ZraR [in] + ZraS-N-phospho-L-histidine [membrane] => DNA-binding transcriptional activator ZraR-phosphorylated [in] + sensor histidine kinase ZraS [membrane] (EC 2.7.99; HYDG-RXN; location: inner membrane (sensu Gram-negative Bacteria))
   no enzyme is linked to this step in the database

Genes (2): zraR, zraS

Identifier: PWY0-1498
Synonyms: HydHG Two Component Signal Transduction System; Zra envelope stress response system
Pathway class: Signal transduction pathways
Evidence: experimental
References: PMID 12366850, 33172971, 33309686, 15522865, 11243806, 26438879

Summary:
The Zra signaling pathway is an atypical two-component signal transduction system comprising the histidine kinase ZraS, cytoplasmic transcription factor, ZraR and periplasmic accessory protein ZraP.

ZraPSR is an envelope stress response system which contributes to antibiotic resistance; ZraPSR helps maintain membrane integrity and impacts cell survival under a variety of stresses (chemical and environmental) that affect the cell envelope; the ZraR regulon is diverse and suggests that ZraPSR mediates a complex cellular response to envelope stress [PMID 30389436] (see also [PMID 26438879]). 

The inner membrane protein ZraS and cytoplasmic transcription factor, ZraR comprise the histidine kinase and response regulator respectively of a two-component signal transduction system. ZraS autophosphorylates in the presence of labeled ATP and transphosphorylates its cognate response regulator ZraR in vitro [PMID 15522865].

The ZraSR system responds to high concentrations of extracellular Zn2+ and Pb2+ and regulates expression of zraP which encodes a periplasmic zinc-binding protein; phosphorylated ZraR triggers divergent transcription of zraP and zraSR [PMID 11243806]. ZraP is a zinc responsive periplasmic protein with chaperone activity; zinc bound ZraP negatively regulates expression of zraSR and zraP; the ZraPSR system does not play a role in zinc resistance [PMID 26438879]. ZraP mediated repression of the ZraSR system may serve to counteract deleterious effects associated with a sustained stress response; the chaperone activity of ZraP alone does not protect the cell from envelope stress [PMID 30389436] 

Early studies implicated the system in regulation of hydrogenase 3 activity [PMID 2666400]- a mis-assignment later shown to result from the non-specific action of over-produced ZraR (formerly HydG) on hydrogenase 3 formation [PMID 11243806].
